Reaction class: C1b-C1x:C2b+*-*+C1z:C1b-C1x; C1b-C1x:C2b+*-*+C1z:C1b-C1x; C1z-C1z:O2x+*-*+C1y:C1a+C1a+C1y-C1a+C1a+C1y; C2b-C1y:*-C1z:C1b+C2c-C1x+C1z; C2b-C1y:*-C1z:C1b+C2c-C1x+C1z; C2b-C1y:*-C2y:C1b+C2c-C1x+C1z; C2b-C2x:C1b+*-*+C2y:C2c-C1z; C2b-C2y:C1b+*+*-*+C1y+C2x:C2c-C1z; C2c-C1z:*-C1x:C1a+C1a+C2b-C1a+C1a+C2x; C2c-C1z:*-C1x:C1a+C1b+C2b-C1a+C1x+C2y; C2c-C1z:*-C1y:C1a+C1b+C2b-C1a+C1x+C1y; C2c-C1z:*-C1z:C1a+C1b+C2b-C1a+C1x+C1y; C2c-C1z:*-C1z:C1a+C1b+C2b-C1a+C1x+C1y; O2x-O1a:C1z-*:C1y-C1y
KEGG reaction class RC02619 (atom-type changes at the reaction centre, the different atoms and the matched atoms)

Substrate-product pairs:
(S)-2,3-Epoxysqualene / Germanicol

Reactions:
(S)-2,3-Epoxysqualene <=> Germanicol (R09710)

Pathways:
Sesquiterpenoid and triterpenoid biosynthesis (rn00909)

Orthologs:
germanicol synthase [EC:5.4.99.34] (K15818)
